Candidate Homo sapiens genes, from OCR of the figure and alias matching: APOA1, ABCA1, LCAT, ABCG1, CETP, PLTP, LDLR

Caption: ApoA-I is mainly produced by hepatocytes and enterocytes. HDL synthesis begins with the interaction of ApoA-I with ABCA1 that mediates cholesterol efflux to produce nascent discoid HDL. Discoid HDL are converted into spherical HDL3 by LCAT. HDL3 are then enriched in cholesterol through their interaction with ABCG1 in peripheral tissues to transform into mature HDL2. HDL2 are ligands for SR-BI that ensures cholesterol influx into hepatocytes or into steroidogenic tissues. Alternatively, cholesterol returns to the liver via the CETP pathway: CETP mediates the transfer of CE on Apo-B-containing lipoproteins that are captured by hepatocytes through LDLR (see ).
Paper: Hepatitis C virus-apolipoprotein interactions: molecular mechanisms and clinical impact. Emilie Crouchet, et al. Expert Rev Proteomics. 2017 Jul;14(7):593-606. PMC6138823, F3
Pathway figure: Hepatitis C virus-apolipoprotein interactions: molecular mechanisms and clinical impact
